Pathway figure: The Complexity of Posttranscriptional Small RNA Regulatory Networks Revealed by In Silico Analysis of Gossypium arboreum L. Leaf, Flower and Boll Small Regulatory RNAs
Paper: The Complexity of Posttranscriptional Small RNA Regulatory Networks Revealed by In Silico Analysis of Gossypium arboreum L. Leaf, Flower and Boll Small Regulatory RNAs. Hongtao Hu, et al. PLoS One. 2015;10(6):e0127468. PMC4466472, F10

Caption: The pathway of pha-siRNAs derived from NBS 10 that is co-regulated by miRC134 and phased siRNAs, siR2331, is shown as indicated. The blue arrows and lines show the regulatory pathway of pha-siRNAs produced from NBS 10, while the dark orange arrows and lines show the regulatory pathway of trans-cleavage by pha-siRNA, siR2331, which is derived from NBS 60. The colors in the boxes from left to right represent the Z-score of expression values of sRNAs in the leaf, flower and boll, respectively, while miRC130a5, siR2331, and siR120, are not differentially expressed in the tissues exampled. NBS 10 or 60: NBS-LRR disease resistance protein 10 or 60; ZF: Zinc finger protein; SuS: sucrose synthase; TRF: Transducin-related family protein; GRAS: GRAS family protein; Rib: Ribophorin 1 family protein; NSLT: Non-specific lipid-transfer protein; MAF: Mitochondrial carrier family protein; ATPB: ATP binding protein.
